# givinostat
Type: synthetic organic, approved drug

Targets:
- histone deacetylase 1 [HDAC1] (inhibitor, inhibition, non-selective; pKi 8.7; human; PMID 20139990)
- histone deacetylase 1 [HDAC1] (inhibitor, inhibition, non-selective; pEC50 7.6; human; PMID 17868033)
- histone deacetylase 2 [HDAC2] (inhibitor, inhibition, non-selective; pKi 8.5; human; PMID 20139990)
- histone deacetylase 2 [HDAC2] (inhibitor, inhibition, non-selective; pEC50 7.2; human; PMID 17868033)
- histone deacetylase 3 [HDAC3] (inhibitor, inhibition, non-selective; pEC50 7.7; human; PMID 17868033)
- histone deacetylase 3 [HDAC3] (inhibitor, inhibition, non-selective; pKi 8.5; human; PMID 20139990)
- histone deacetylase 4 [HDAC4] (inhibitor, inhibition, non-selective; pKi 6.0; human; PMID 20139990)
- histone deacetylase 4 [HDAC4] (inhibitor, inhibition, non-selective; pEC50 7.3; human; PMID 17868033)
- histone deacetylase 5 [HDAC5] (inhibitor, inhibition, non-selective; pKi 6.2; human; PMID 20139990)
- histone deacetylase 6 [HDAC6] (inhibitor, inhibition, non-selective; pKi 8.4; human; PMID 20139990)
- histone deacetylase 6 [HDAC6] (inhibitor, inhibition, non-selective; pEC50 7.6; human; PMID 17868033)
- histone deacetylase 7 [HDAC7] (inhibitor, inhibition, non-selective; pKi 6.6; human; PMID 20139990)
- histone deacetylase 7 [HDAC7] (inhibitor, inhibition, non-selective; pEC50 6.8; human; PMID 17868033)
- histone deacetylase 8 [HDAC8] (inhibitor, inhibition, non-selective; pKi 7.4; human; PMID 20139990)
- histone deacetylase 9 [HDAC9] (inhibitor, inhibition, non-selective; pKi 6.4; human; PMID 20139990)